Schematic cross-sections of uterine arteries illustrating reactive oxygen species (ROS) generation and its impact on vascular remodeling during pregnancy
Oxidative Stress and Inflammation in Uterine–Vascular Adaptation During Pregnancy. Maurizio Mandalà, et al. Antioxidants (Basel). 2025 Sep;14(9). PMC12466448, F1

Schematic cross-sections of uterine arteries illustrating reactive oxygen species (ROS) generation and its impact on vascular remodeling during pregnancy. Left panel: Physiological pregnancy: Moderate ROS production originating from mitochondrial respiration, NADPH oxidases, and xanthine oxidase activates redox-sensitive transcription factors (NF-κB, Nrf2, HIF-1α). These, in turn, upregulate pro-angiogenic and matrix-remodeling mediators (VEGF, PlGF, MMPs), driving angiogenesis, extracellular-matrix reorganization, and vasodilation. The net result is outward hypertrophic remodeling, marked by a wider lumen without a change in wall thickness. Right panel: Pathological pregnancy (preeclampsia, IUGR): Chronic hypoxia, elevated angiotensin II (Ang II), and inflammatory cytokines induce mitochondrial dysfunction and excessive ROS accumulation. Via the miR-210–sFlt-1 signaling pathway, this oxidative stress triggers endothelial dysfunction and vascular injury, leading to inward eutrophic remodeling, characterized by a narrowed lumen and increased wall thickness. Hydrogen peroxide (H2O2); Hypoxia-Inducible Factor 1-alpha (HIF-1α); Matrix-metalloproteinase (MMP); MicroRNA-210 (miR-210); Mitochondria (); NADPH oxidase (NOX); Nuclear Factor Erythroid 2-Like 2 (NRF2); Nuclear factor-kappa B (NF-κB); Placental growth factor (PlGF); Superoxide (O2•−); Soluble fms-like tyrosine kinase-1 (sFlt-1); Vascular endothelial growth factor (VEGF); Xanthine oxidase (XO)
